folate transformations I

Organisms with evidence: Blautia producta, Clostridium formicaceticum, Escherichia coli K-12 substr. MG1655, Hyphomicrobium methylovorum GM2, Hyphomicrobium zavarzinii ZV580, Lactobacillus casei, Methylobacterium extorquens AM1, Methylobacterium organophilum, Moorella thermoacetica, Pseudomonas sp. MS
Source: MetaCyc
The source copy stores no step order; order and directions below are inferred from shared metabolites.

Reaction steps:
1. a 5,10-methylenetetrahydrofolate + NADP+ <=> a 5,10-methenyltetrahydrofolate + NADPH (EC 1.5.1.5; METHYLENETHFDEHYDROG-NADP-RXN)
   enzyme: NADP-dependent methylenetetrahydrofolate dehydrogenase, gene not recorded (protein FolD)
   enzyme: methylenetetrahydrofolate dehydrogenase [Homo sapiens], encoded by MTHFD1 (P11586)
   enzyme: NADP+-dependent methylenetetrahydrofolate dehydrogenase [Moorella thermoacetica], encoded by folD (Moth_1516); inhibited by NAD+ (competitive)
   enzyme: methylenetetrahydrofolate dehydrogenase [Bacillus methanolicus], encoded by folD (I3EAB7)
   enzyme: methylenetetrahydrofolate dehydrogenase [Escherichia coli], encoded by folD (b0529); inhibited by 10-formyl-tetrahydrofolate mono-L-glutamate, ATP (competitive), tris, GTP, IMP, 2-mercaptoethanol; located in cytosol
   enzyme: methylenetetrahydrofolate dehydrogenase, gene not recorded (protein methylenetetrahydrofolate dehydrogenase subunit); inhibited by ATP
   enzyme: methylenetetrahydrofolate dehydrogenase [Mycoplasma pneumoniae], encoded by folD (MPN_017)
   enzyme: NADP-dependent methylene tetrahydrofolate dehydrogenase [Methylobacterium extorquens], encoded by mtdA (MexAM1_META1p1728)
   enzyme: 5,10-methylenetetrahydrofolate:NADP+ oxidoreductase, gene not recorded (protein CYC subunits)
   enzyme: methylenetetrahydrofolate dehydrogenase, encoded by folD
   enzyme: methylenetetrahydrofolate dehydrogenase [Pisum sativum], encoded by AF030516; located in cytosol
   follows step 12, 6
2. a (6S)-5-formyltetrahydrofolate + ATP => a 5,10-methenyltetrahydrofolate + ADP + phosphate (EC 6.3.3.2; 5-FORMYL-THF-CYCLO-LIGASE-RXN)
   enzyme: 5-formyltetrahydrofolate cycloligase, gene not recorded
   enzyme: 5-formyltetrahydrofolate cyclo-ligase [Escherichia coli], encoded by fau (b2912)
   enzyme: 5,10-methenyltetrahydrofolate synthetase, gene not recorded; activated by ATPγS (allosteric)
   enzyme: methenyltetrahydrofolate synthetase, gene not recorded
   enzyme: 5-formyltetrahydrofolate cyclo-ligase [Saccharomyces cerevisiae], encoded by FAU1
   enzyme: 5-formyltetrahydrofolate cyclo-ligase [Arabidopsis thaliana], encoded by AtFCL; located in mitochondrion
   enzyme: 5-formyltetrahydrofolate cyclo-ligase [Solanum lycopersicum], encoded by LeFCL; located in mitochondrion
3. a 5,10-methenyltetrahydrofolate + H2O <=> an N10-formyltetrahydrofolate + H+ (EC 3.5.4.9; METHENYLTHFCYCLOHYDRO-RXN)
   enzyme: methenyltetrahydrofolate cyclohydrolase [Escherichia coli], encoded by folD (b0529); inhibited by 10-formyl-tetrahydrofolate mono-L-glutamate (competitive); located in cytosol
   enzyme: methenyltetrahydrofolate cyclohydrolase [Moorella thermoacetica], encoded by folD (Moth_1516)
   enzyme: methenyltetrahydrofolate cyclohydrolase [Homo sapiens], encoded by MTHFD2 (P13995); located in mitochondrion
   enzyme: methenyl tetrahydrofolate cyclohydrolase [Methylobacterium extorquens], encoded by fchA (MexAM1_META1p1729)
   enzyme: 5,10-methenyl-tetrahydropteroyl-[γ-Glu] 5-hydrolase (decyclizing), gene not recorded (protein CYC subunits); inhibited by 7,8-dihydrofolate monoglutamate (competitive)
   enzyme: methenyl tetrahydrofolate cyclohydrolase, gene not recorded (protein FolD)
   enzyme: methenyltetrahydrofolate cyclohydrolase [Bacillus methanolicus], encoded by folD (I3EAB7)
   enzyme: methenyltetrahydrofolate cyclohydrolase [Homo sapiens], encoded by MTHFD1 (P11586)
   enzyme: methenyltetrahydrofolate cyclohydrolase [Mycoplasma pneumoniae], encoded by folD (MPN_017)
   enzyme: 5,10-methenyltetrahydrofolate 5-hydrolase (decyclizing), gene not recorded (protein CYC subunits)
   enzyme: methenyltetrahydrofolate cyclohydrolase, encoded by folD
   enzyme: methenyltetrahydrofolate cyclohydrolase [Pisum sativum], encoded by AF030516; located in cytosol
   follows step 13, 1
4. a tetrahydrofolate + ATP + formate => an N10-formyltetrahydrofolate + ADP + phosphate (EC 6.3.4.3; FORMATETHFLIG-RXN)
   enzyme: formate--tetrahydrofolate ligase [Clostridium cylindrosporum], encoded by fhs (Q07064); activated by K+ (allosteric), ammonium (allosteric); inhibited by phosphate
   enzyme: formyltetrahydrofolate synthetase [Moorella thermoacetica], encoded by ftfL (P21164)
   enzyme: formyltetrahydrofolate synthetase [Homo sapiens], encoded by MTHFD1 (P11586)
   enzyme: formate-tetrahydrofolate ligase [Methylobacterium extorquens], encoded by ftfL (MexAM1_META1p0329)
   enzyme: formyltetrahydrofolate synthetase [Arabidopsis thaliana], encoded by THFS
   enzyme: formyltetrahydrofolate synthetase [Spinacia oleracea], encoded by SFS1
   follows step 11, 5
5. an N10-formyltetrahydrofolate + H2O => a tetrahydrofolate + formate + H+ (EC 3.5.1.10; FORMYLTHFDEFORMYL-RXN)
   enzyme: 10-formyltetrahydrofolate hydrolase [Homo sapiens], encoded by ALDH1L1 (O75891), ALDH1L2 (Q3SY69)
   enzyme: formyltetrahydrofolate deformylase [Escherichia coli], encoded by purU (b1232); activated by L-methionine; inhibited by glycine; located in cytosol
   follows step 3
6. L-serine + a tetrahydrofolate <=> glycine + a 5,10-methylenetetrahydrofolate + H2O (EC 2.1.2.1; GLYOHMETRANS-RXN)
   enzyme: serine hydroxymethyltransferase [Arabidopsis thaliana], encoded by SHM1 (At4g37930)
   enzyme: serine hydroxymethyltransferase [Saccharomyces cerevisiae], encoded by SHM2 (YLR058C), SHM1 (YBR263W)
   enzyme: 5,10-methylenetetrahydrofolate:glycine hydroxymethyltransferase, gene not recorded (protein serine hydroxymethyltransferase)
   enzyme: serine hydroxymethyltransferase, gene not recorded (protein serine hydroxymethyltransferase subunit); cofactors: a tetrahydrofolate; inhibited by glyoxylate, pyridoxal 5'-phosphate, Na+, K+, Ca2+
   enzyme: serine hydroxymethyltransferase [Homo sapiens], encoded by SHMT2 (P34897); located in mitochondrion
   enzyme: serine hydroxymethyltransferase [Mycoplasma pneumoniae], encoded by glyA (MPN_576); located in cytosol
   enzyme: serine hydroxymethyltransferase [Homo sapiens], encoded by SHMT1 (P34896); located in cytosol
   enzyme: serine hydroxymethyltransferase, gene not recorded
   enzyme: serine hydroxymethyltransferase [Hyphomicrobium methylovorum], encoded by glyA (P34895); cofactors: pyridoxal 5'-phosphate
   enzyme: 5,10-methylenetetrahydrofolate:glycine hydroxymethyltransferase [Escherichia coli], encoded by glyA (b2551); cofactors: pyridoxal 5'-phosphate; inhibited by methylmethanethiosulfonate, 5,5'-dithio-bis-2-nitrobenzoate, chloride (competitive), D-alanine; located in cytosol
   enzyme: serine hydroxymethyltransferase, gene not recorded; cofactors: pyridoxal 5'-phosphate; inhibited by pyridoxamine 5'-phosphate
   enzyme: serine hydroxymethyltransferase [Sinorhizobium meliloti], encoded by glyA1 (R01208); cofactors: pyridoxal 5'-phosphate
   enzyme: 5,10-methylenetetrahydrofolate:glycine hydroxymethyltransferase [Methylobacterium extorquens], encoded by glyA; located in cytosol
   follows step 11
7. a 5,10-methylenetetrahydrofolate + NAD(P)H + H+ <=> a 5-methyltetrahydrofolate + NAD(P)+ (EC 1.5.1.20; 1.5.1.20-RXN)
   enzyme: 5,10-methylenetetrahydrofolate reductase, gene not recorded (protein MTHFR2 subunit)
   enzyme: 5,10-methylenetetrahydrofolate reductase [Escherichia coli], encoded by metF (b3941); cofactors: FAD; located in cytosol
   enzyme: methylenetetrahydrofolate reductase [NAD(P)H] [Arabidopsis thaliana], encoded by AtMTHFR-1, AtMTHFR-2
   enzyme: methylenetetrahydrofolate reductase [NAD(P)H] [Moorella thermoacetica], encoded by hdrC (Q2RJ79), hdrB (Q2RJ80), hdrA (Q2RJ81), mvhD (Q2RJ82), metV (Q2RJ83), metF (Q2RJ84)
   follows step 12
8. a 5,10-methylenetetrahydrofolate + NADPH + H+ => a 5-methyltetrahydrofolate + NADP+ (EC 1.5.1.53; RXN-21991)
   enzyme: methylenetetrahydrofolate reductase (NADPH), gene not recorded
   follows step 12, 6
9. a 5,10-methylenetetrahydrofolate + NADH + H+ => a 5-methyltetrahydrofolate + NAD+ (EC 1.5.1.54; RXN-22438)
   enzyme: methylene tetrahydrofolate reductase [Moorella thermoacetica], encoded by metF (Q2RJ84) + metV (Q2RJ83) + mvhD (Q2RJ82) + hdrA (Q2RJ81) + hdrB (Q2RJ80) + hdrC (Q2RJ79); cofactors: a [2Fe-2S] iron-sulfur cluster, a [4Fe-4S] iron-sulfur cluster, FAD, FMN
   enzyme: 5,10-methylenetetrahydrofolate reductase, gene not recorded (protein 5.,10-methenyltetrahydrofolate reductase subunit); cofactors: FAD
   follows step 12, 6
10. a 5,10-methylenetetrahydrofolate + 2 reduced ferredoxin [iron-sulfur] cluster + 2 H+ => a 5-methyltetrahydrofolate + 2 oxidized ferredoxin [iron-sulfur] cluster (EC 1.5.7.1; RXN-5061)
   enzyme: methylenetetrahydrofolate reductase, gene not recorded (protein methylenetetrahydrofolate reductase (ferredoxin) α subunit + methylenetetrahydrofolate reductase (ferredoxin) β subunit); cofactors: an iron-sulfur cluster, Zn2+, FAD
   follows step 12, 6
11. L-homocysteine + a 5-methyltetrahydrofolate => L-methionine + a tetrahydrofolate (EC 2.1.1.13; HOMOCYSMETB12-RXN)
   enzyme: methionine synthase [Escherichia coli], encoded by metH (b4019); cofactors: methylcob(III)alamin, Zn2+; inhibited by L-methionine, 5,6,7,8-tetrahydrofolate; located in cytosol
   enzyme: methionine synthase [Methanothermobacter thermautotrophicus], encoded by metE (MTBMA_c11710); cofactors: a methylcobamide
   enzyme: methionine synthase [Homo sapiens], encoded by MTR (Q99707); cofactors: methylcob(III)alamin
   enzyme: cob(I)alamin-dependent methionine synthase [Corynebacterium glutamicum], encoded by metH (Q8NQD1)
   enzyme: methionine synthase, gene not recorded; cofactors: methylcob(III)alamin
   enzyme: cobalamin-dependent methionine synthase [Rattus norvegicus], encoded by Mtr
   enzyme: cobalamin-dependent methionine synthase [Phaeobacter inhibens], encoded by PGA1_c13350 (I7EYQ6), PGA1_c13370 (I7EW88), PGA1_c16040 (I7E0U3)
   follows step 7, 8, 9
12. glycine + a tetrahydrofolate + NAD+ <=> a 5,10-methylenetetrahydrofolate + ammonium + CO2 + NADH (EC 1.4.1.27; GCVMULTI-RXN)
   enzyme: glycine decarboxylase [Arabidopsis thaliana], encoded by AT2G35370 (At2g35370), AT2G35120 (At2g35120)
   enzyme: glycine cleavage complex [Gallus gallus], encoded by GLDC (P15505) + AMT (P28337) + DLD (Q5ZM32)
   enzyme: glycine cleavage complex [Homo sapiens], encoded by GCSH (P23434) + AMT (P48728) + GLDC (P23378) + DLD (P09622)
   enzyme: gcv system [Escherichia coli], encoded by lpd (b0116) + gcvP (b2903) + gcvT (b2905); located in inner membrane (sensu Gram-negative Bacteria), cytosol
   enzyme: gcv system [Escherichia coli], encoded by gcvH
   enzyme: gcv system [Gallus gallus], encoded by GCSH
   follows step 5, 6
13. a 5,10-methylenetetrahydrofolate + NAD+ => a 5,10-methenyltetrahydrofolate + NADH (EC 1.5.1.15; 1.5.1.15-RXN)
   enzyme: methylenetetrahydrofolate dehydrogenase [Homo sapiens], encoded by MTHFD2 (P13995); located in mitochondrion
   follows step 6

Genes (48): MTHFD1, folD, mtdA, AF030516, fau, FAU1, AtFCL, LeFCL, MTHFD2, fchA, fhs, ftfL, THFS, SFS1, ALDH1L1, purU, ALDH1L2, SHM1, SHM2, SHMT2, glyA, SHMT1, glyA1, metF, AtMTHFR-1, AtMTHFR-2, hdrC, hdrB, hdrA, mvhD, metV, metH, metE, MTR, Mtr, PGA1_c13350, PGA1_c13370, PGA1_c16040, AT2G35370, GLDC, AMT, DLD, GCSH, lpd, gcvP, gcvT, AT2G35120, gcvH

Identifier: PWY-2201
Pathway class: Folate Transformations
Expected taxonomic range: Eukaryota; Bacteria; Archaea
References: PMID 3828323, 11889483, 3266075, 13906633, 5954363, 11001804, 10833329, 2736319, 14645276, 1247496, 12123819, 10215859, 405403

Summary:
Please note: to see this pathway properly, please click the "More Detail" button until the compound structures show up.

The various folate coenzymes are essential cofactors that facilitate the transfer of one-carbon units from donor molecules into important biosynthetic pathways leading to methionine, purine, and pyrimidine biosynthesis. They also mediate the interconversion of serine and glycine (EC 2.1.2.1, glycine hydroxymethyltransferase), and play a role in histidine catabolism [PMID 11001804].

Tetrahydrofolate (tetrahydropteroylmonoglutamate, H4PteGlu1, THF), is merely the parent structure of this large family of coenzymes. The folate coenzymes differ in the oxidation state of the pteridine ring, the character of the one-carbon substituent at the N5 and N10 positions, and the number of glutamic acid moieties conjugated one to another via a series of γ-glutamyl links to form an oligo-γ-glutamyl tail (see the pathway glutamate removal from folates for more information on this subject). There are numerous enzymes that convert the folates from one form to another, and the important ones are included in this pathway.

Important folate coenzymes include the mono- and polyglutamylated forms of tetrahydrofolate (H4PteGlun), N5-formyl tetrahydrofolate (5-formyl-H4PteGlun), N10-formyl tetrahydrofolate (10-formyl-H4PteGlun), 5,10-methenyl-tetrahydrofolate (5,10-methenyl-H4PteGlun), 5,10-methylene-tetrahydrofolate (5,10-methylene-H4PteGlun), and 5-methyl-tetrahydrofolate (5-methyl-H4PteGlun).

Folate cofactors are particularly important in the methylotrophs - the bacteria that can utilize C1 (single carbon)compounds as their sole carbon and energy source. In the methylotroph Methylobacterium extorquens AM1, formaldehyde that enters the cytoplasm condenses with one of the two pterin cofactors, tetrahydrofolate or tetrahydromethanopterin (H4MPT), and forms the respective methylene derivative (see the pathway formate reduction to 5,10-methylenetetrahydrofolate).

The reaction of formaledehyde with THF is spontaneous [PMID 5954363, 14645276], and produces 5,10-methylene-THF, which can be metabolized in two ways: it can enter the serine cycle (see formaldehyde assimilation I (serine pathway)), where the carbon is used for biosysnthesis, or it may be oxidized via 5,10-methenyl-THF to 10-formyl-THF. 10-formyl-THF can be eventually converted back to THF, releasing formate which is oxidized to CO2 (see formate oxidation to CO2) [PMID 11889483, 10215859, 12123819]. This route is completely reversible, and can flow in both directions; as described above it catalyzes the oxidation of formaldehyde to formate. However, in the other direction, it catalyzes the conversion of formate (which accumulates through the pathway formaldehyde oxidation V (H4MPT pathway)) to methylene-tetrahydrofolate, which feeds the serine cycle, a formaldehyde assimilation cycle (formaldehyde assimilation I (serine pathway)).

Vertebrates are not able to synthesize folates, and are completely dependent on folates in their diet. Dietary folates exist mainly as poly and mono-glutamylated 5-methyl-THF and formyl-THF [PMID 405403]. Polyglutamyl folates in food are hydrolyzed to folylmonoglutamates by EC 3.4.19.9, γ-glutamyl hydrolase), and metabolized within the enterocyte into 5-methyl-H4PteGlu1. This monoglutamyl folate is the main form of the vitamin in the plasma [PMID 13906633, 2736319], and is transported to peripheral tissues. In the tissues it is demethylated by vitamin B12-dependent EC 2.1.1.13, methionine synthase, to monoglutamyl tetrahydrofolate (H4PteGlu1). This H4PteGlu1 form is the preferred substrate of EC 6.3.2.17, tetrahydrofolate synthase, which conjugates glutamate moieties to generate oligo-γ-glutamyl H4PteGlu. The predominant product of this reaction is the hexaglutamyl-HPteGlu form [PMID 3828323]. The conversion of 5- methyl-H44PteGlu1 into H44PteGlu1 by vitamin B12- dependent methionine synthase is thus responsible for the conversion of extracellular 5-methyl-H4PteGlu1 from dietary sources into the form that can be used in the biosynthetic pathways [PMID 3266075].

In erythrocites folate is largely present in the forms of 5- methyl-H44PteGlun and formyl-H44PteGlun, mostly containing five or six glutamate residues [PMID 10833329, 1247496]. However, the active forms of folate required for nucleotide synthesis are 10-formyl-H4PteGlun and 5,10-methylene-H4PteGlun. 5,10-methylene-H4PteGlun is also required by EC 1.5.1.20, methylenetetrahydrofolate reductase [NAD(P)H], in the biosynthesis of methionine. Thus, 5,10-methylene-H4PteGlun is at the branch point of three important pathways [PMID 3266075].
